Reaction: 1,2-Diacyl-sn-glycerol(20:5(5Z,8Z,11Z,14Z,17Z)/16:3(6Z,9Z,12Z)) + Digalactosyl-diacylglycerol(18:1(9Z)/16:2(9Z,12Z)) = 1,2-Diacyl-3-O-galactosyl-sn-glycerol(18:1(9Z)/16:2(9Z,12Z)) + 1,2-Diacyl-3-O-galactosyl-sn-glycerol(20:5(5Z,8Z,11Z,14Z,17Z)/16:3(6Z,9Z,12Z))
Not balanced or not checked.
Compounds:
- 1,2-Diacyl-sn-glycerol(20:5(5Z,8Z,11Z,14Z,17Z)/16:3(6Z,9Z,12Z)) (MNXM1091566; biggM:12dgr205n3163n4)
- Digalactosyl-diacylglycerol(18:1(9Z)/16:2(9Z,12Z)) (MNXM1092841; biggM:dgdg1819Z162n4)
- 1,2-Diacyl-3-O-galactosyl-sn-glycerol(18:1(9Z)/16:2(9Z,12Z)) (MNXM1093374; biggM:mgdg1819Z162n4)
- 1,2-Diacyl-3-O-galactosyl-sn-glycerol(20:5(5Z,8Z,11Z,14Z,17Z)/16:3(6Z,9Z,12Z)) (MNXM1093380; biggM:mgdg205n3163n4)

The same reaction in each source database:
- BiGG: Digalactosyl-diacylglycerol(18:1(9Z)/16:2(9Z,12Z)) + 1,2-Diacyl-sn-glycerol(20:5(5Z,8Z,11Z,14Z,17Z)/16:3(6Z,9Z,12Z)) = 1,2-Diacyl-3-O-galactosyl-sn-glycerol(18:1(9Z)/16:2(9Z,12Z)) + 1,2-Diacyl-3-O-galactosyl-sn-glycerol(20:5(5Z,8Z,11Z,14Z,17Z)/16:3(6Z,9Z,12Z))

Names: Galactolipid galactosyltransferase(18:1(9Z)/16:2(9Z,12Z))

Source identifiers: BiGG GGGT_OLE_HDDE_16_h
MetaNetX MNXR157687
